Proposed miRNA–mRNA interaction network of the 10 most abundant differentially expressed miRNAs (DEMs) with their potential target mRNAs
MicroRNA Profiling Reveals an Abundant miR-200a-3p Promotes Skeletal Muscle Satellite Cell Development by Targeting TGF-β2 and Regulating the TGF-β2/SMAD Signaling Pathway. Huadong Yin, et al. Int J Mol Sci. 2020 May;21(9):3274. PMC7247338, F3

Proposed miRNA–mRNA interaction network of the 10 most abundant differentially expressed miRNAs (DEMs) with their potential target mRNAs. The miRNAs are represented by green triangles and targets are represented by orange circles.

Candidate Homo sapiens genes, from OCR of the figure and alias matching: FAF1, IGF2BP3, MEF2C, KLF4, CCDC171, FXR1, MSN, E2F3, MYT1, MYO1C, KLF12, ATG14, BMPR2, MYH10, CCDC43, ZEB1, ULK2, MYH9, CDC73, MAP4K3, DR1, MMD, TGFB2, MBNL1, MYT1L, CDK13, EIF5, MAML2, PPP3CA, ELF2, P4HA1, SP5, KIF26A, ROCK1, PDLIM3, EIF4E, HSPA9, KCNK10, FOS, DYRK2
